Organism: Arabidopsis thaliana
Source: AraCyc PMN 17

Reactions in order:
1. S-adenosyl-L-methionine + salicylate => methylsalicylate + S-adenosyl-L-homocysteine (EC 2.1.1.274)
   enzyme: salicylate carboxymethyltransferase, encoded by AT4G36470, AT5G04370, AT2G14060, AT5G38020, AT5G04380, AT5G66430, AT3G21950
   enzyme: S-adenosyl-L-methionine:benzoic acid-salicylic acid carboxymethyltransferase, encoded by AtBSMT1 (AT3G11480.1); activated by (-)-methyl jasmonate
   enzyme: indole-3-acetate carboxyl methyltransferase, encoded by AT5G55250; evidence: PMID 18367217, 16169896, 12897246, 17499822. Note: IAMT1 is capable of methylating indole-3-acetic acid (IAA) in vitro [PMID 12897246, 16169896]. Methylation fundamentally affects the biochemical properties of this major phytohormone by changing it from an acidic compound to a nonpolar compound. The biological function of methyl-IAA (MeIAA) is still under investigation, but, low levels of this compound can be detected in Arabidopsis tissue [PMID 18367217]. In addition, overexpression of the IAMT1 enzyme can cause several auxin-related phenotypes including leaf curvature and altered gravitropism [PMID 16169896]. IAMT1 transcript expression varies across tissues and throughout development. There is a notably high level of expression in leaf margins with correlates well with the phenotypes observed in plants with altered levels of IAMT1[PMID 16169896]. IAMT1 is a member of the SABATH family of methyltransferases. Purified recombinant AtIAMT1 has a kcat of 0.092 s^-1 with (indol-3-yl)acetate and a calculated catalytic efficiency of 2200 s^-1 M^-1 (Kcat/Km) [PMID 12897246]. Structural analysis has identified the S-adenosyl-L-methionine binding pocket of the SAM-salicylic acid methyltransferase member of the SABATH family from Clarkia breweri [PMID 12897246], and AtIAMT1 shares all of the conserved amino acids in this pocket [PMID 17499822]. However, the tryptophan226 residue in the salicyclic acid binding pocket is replaced by a glycine in both PtIAMT1 and AtIAMT1, suggesting that this residue is important for determining substrate specificity [PMID 12897246, 17499822].
   enzyme: S-adenosyl L-methionine:jasmonic acid carboxyl methyltransferase, encoded by AT1G19640; evidence: PMID 11287667. Note: The subcellular location has been determined by immunolocalization in [PMID 11287667]. The Km for SAM is 6.3 uM and for JA 38.5uM.

Genes (10): AT4G36470, BSMT1, NAMT1, AT2G14060, AT5G38020, IAMT1, AT5G04380, JMT, AT5G66430, AT3G21950

Pathway name: methylsalicylate biosynthesis

Identifier: PWY18C3-22
Pathway class: Salicylate Biosynthesis
Linked pathways: methylsalicylate -> methylsalicylate degradation
References: PMID 9881368, 24692651, 8880210, 20070566, 20059742

Summary:
The organic volatile methylsalicylate is one of the more than 400 identified volatile organic compounds (VOCs) in plants detected so far [PMID 9881368] which play important roles in defining taste and aroma in fruits such as tomato [PMID 24692651]. But VOCs also represent compounds involved in plant defense through luring predators to plants preyed on by pests [PMID 23955880, 26197563, 16222805] and reproductive biology by attracting pollinators [PMID 11960742, 20462477, 23383981, 12921438]. Although hundreds of VOCs have been found in tomato, methylsalicylate belongs to the few aroma and flavor forming volatile compounds which are above the range of olfactory threshold perceivable by humans. Methylsalicylate is the principal compound (98%) found in essential oil of the perennial plant wintergreen (Gaultheria procumbens) and has been frequently used as food and medicinal additive claimed to have contributed to a drop in cardiovascular mortality in the United States. On the other side, methylsalicylate has also been under investigation because of potential poisoning effects on humans [PMID 8880210]. The catalyzing enzyme, i.e. salicylate 1-O-methyltransferase has been first characterized from Clarkia breweri which is also a member of a new methyltransferase family referred to as SABATH. Salicylate is known as an hormone that is involved in systemic disease resistant in plants, also referred to as systemic acquired resistance (SAR) [PMID 17810266, 15283665, 17904410] but growing evidence points to methylsalicylate as the transmitted signal [PMID 17916738, 17916698, 19131332, 21311035]. However, in order to initiate SAR methylsalicylate must be converted back to salicylate at the target location because in many cases O-methylester of plant hormones have been shown to be ineffective (see methylsalicylate degradation). In tomato, a cDNA encoding a salicylate O-methyltransferase (SAMT1) has been identified, cloned and expressed in E. coli and subsequently subjected to biochemical assays to determine catalytic properties of the enzyme [PMID 20070566]. It could be demonstrated that the SAMT1 encoded protein was very specific for salicylate forming methylsalicylate, hence acting as a salicylate 1-O-methyltransferase. This finding was confirmed by in vivo experiments with sense and antisense transgenic plants either producing significantly more methylsalicylate than control plants or significantly less of the methylsalicylate product [PMID 20070566]. In addition, silencing SAMT1 resulted in a higher infection rate by spider mites (Tetranychus urticae) in tomato because this plant pest became virtually undetectable for their predators. The switching-off of SAMT1 also made tomato plants more prone towards the root fungus Fusarium oxysporum indicating that SAMT1 and its encoded enzyme is able to interfere with direct and indirect plant defense reactions [PMID 20059742].
